Relations of Homo sapiens PPM1M in Comparative Toxicogenomics Database, through Pathway Commons
Gene-to-gene relations here were derived automatically, often by joining two papers through a shared chemical. They need not mean that one gene acts on the other.

PPM1M has its expression controlled by INS [PMID 28628672].
PPM1M is affected by 17beta-estradiol [PMID 22217510, 22574217, 23019147, 31614463]; 2-methylcholine [PMID 21179406]; 3-isobutyl-1-methyl-7H-xanthine [PMID 28628672]; N(alpha)-methyl-L-tryptophan [PMID 31054353]; all-trans-retinoic acid [PMID 33167477]; aristolochic acid A [PMID 33212167]; benzo[a]pyrene [PMID 27901495]; bisphenol F [PMID 28628672]; calcitriol [PMID 26485663]; cisplatin [PMID 27392435]; cobalt dichloride [PMID 19320972]; cytarabine [PMID 21198554]; dexamethasone [PMID 28628672]; diuron [PMID 35967413]; fonofos [PMID 22847954]; indometacin [PMID 28628672]; iron dichloride [PMID 35984750]; naphthoquinone [PMID 23811387]; norethisterone acetate [PMID 22217510]; parathion [PMID 22847954]; quercetin [PMID 21632981]; silicon dioxide [PMID 25895662]; sodium arsenite [PMID 34032870]; temozolomide [PMID 31758290]; terbufos [PMID 22847954].
PPM1M is affected by thapsigargin [PMID 22378314]; tunicamycin [PMID 22378314]; valproic acid [PMID 29154799].